# Renal anemia
KEGG disease H01642
Category: Urinary system disease

Renal anemia is one of the most frequent complications of chronic kidney disease. Anemia leads to a decrease in oxygen delivery to vital organs, which is initially compensated for by tachycardia and cardiac hypertrophy, but eventually leads to the development of cardiovascular disease. Renal anemia is caused by the deficiency of endogenous erythropoietin (EPO) due to renal dysfunction. EPO is a glycoprotein hormone that has the role of the primary regulator of erythropoiesis. Formerly, treatment options were essentially limited to blood transfusions and androgen therapy, with its risks. However, since the late 1980s, the availability of recombinant human erythropoietin has revolutionized the management of renal anemia, and erythropoiesis-stimulating agents (ESAs) are now the mostly widely used drugs.

## Drugs
  Epoetin alfa
  Darbepoetin alfa
  Epoetin beta pegol
  Daprodustat
  Vadadustat

## Classification
  Human diseases in ICD-11 classification > 03 Diseases of the blood or blood-forming organs > Anaemias or other erythrocyte disorders > 3A71  Anaemia due to chronic disease

## Cross-references
  ICD-11: 3A71.2
  MeSH: D007676

## References
  Mimura I et al. How the Target Hemoglobin of Renal Anemia Should Be. Nephron 131:202-9 (2015) doi:10.1159/000440849
  Eckardt KU and Kurtz A. Regulation of erythropoietin production. Eur J Clin Invest 35 Suppl 3:13-9 (2005) doi:10.1111/j.1365-2362.2005.01525.x
  Kawahara K et al. Treatment of renal anaemia with erythropoiesis-stimulating agents in predialysis chronic kidney disease patients: Haemoglobin profile during the 6 months before initiation of dialysis. Nephrology (Carlton) 20 Suppl 4:29-32 (2015) doi:10.1111/nep.12647
  Locatelli F and Del Vecchio L. Erythropoiesis-stimulating agents in renal medicine. Oncologist 16 Suppl 3:19-24 (2011) doi:10.1634/theoncologist.2011-S3-19
